Pathway figure: Mechanisms involved in Notch-mediated therapeutic resistance
Paper: Role of Notch Signaling Pathway in Glioblastoma Pathogenesis. Riccardo Bazzoni, et al. Cancers (Basel). 2019 Mar;11(3):292. PMC6468848, F5
Possible Homo sapiens genes, matched automatically to the figure's text: SHH, IHH, ASCL1, RBPJ, NOTCH3, DHH, NOTCH1, NOTCH2, NOTCH4

Caption: Potential mechanisms involved in Notch-mediated therapeutic resistance.
